MNXR159401: 2-lysophosphatidylethanolamine O-acyl transferase (14:0/18:1(9Z))

Reaction: Phosphatidylethanolamine(14:0/18:1(9Z)) + CoA = (9Z)-octadecenoyl-CoA + 1-tetradecanoyl-sn-glycero-3-phosphoethanolamine
Not balanced or not checked.
Compounds:
- Phosphatidylethanolamine(14:0/18:1(9Z)) (MNXM1093838; biggM:pe1401819Z)
- CoA (MNXM727276; chebi:57287), C21H32N7O16P3S, charge -4, SMILES CC(C)(COP(=O)([O-])OP(=O)([O-])OC[C@H]1O[C@@H](N2C=NC3=C2N=CN=C3N)[C@H](O)[C@@H]1OP(=O)([O-])[O-])[C@@H](O)C(=O)NCCC(=O)NCCS
- (9Z)-octadecenoyl-CoA (MNXM1364155; chebi:57387), C39H64N7O17P3S, charge -4, SMILES CCCCCCCC/C=C\CCCCCCCC(=O)SCCNC(=O)CCNC(=O)[C@H](O)C(C)(C)COP(=O)([O-])OP(=O)([O-])OC[C@H]1O[C@@H](N2C=NC3=C2N=CN=C3N)[C@H](O)[C@@H]1OP(=O)([O-])[O-]
- 1-tetradecanoyl-sn-glycero-3-phosphoethanolamine (MNXM1369092; chebi:84299), C19H40NO7P, charge 0, SMILES CCCCCCCCCCCCCC(=O)OC[C@@H](O)COP(=O)([O-])OCC[NH3+]

The same reaction in each source database:
- BiGG LPEAT_MYRS_OLE_sn2_c (2-lysophosphatidylethanolamine O-acyl transferase (14:0/18:1(9Z))): Coenzyme A + Phosphatidylethanolamine(14:0/18:1(9Z)) = Octadecenoyl-CoA (n-C18:1CoA) + 1-Acyl-sn-glycero-3-phosphoethanolamine (n-C14:0)
